OYE2 (SGD:S000001222)
Organism: Saccharomyces cerevisiae S288C
Type: Gene Ontology causal activity model

Annotated activities:
- OYE2 has NADPH dehydrogenase activity [direct assay: PMID 8454584]
- OYE2 acts in apoptotic process [mutant phenotype: PMID 17897954]
Other statements:
- OYE2 (located in cytoplasm) [high throughput direct assay: PMID 14562095]
- OYE2 (located in mitochondrion) [high throughput direct assay: PMID 14576278]
- OYE2 (located in nucleus) [high throughput direct assay: PMID 14562095]